Reaction: (3R)-3-[(Carboxylmethyl)amino]fatty acid + Acyl-carrier protein = a trans-2-enoyl-[acyl-carrier protein] + glycine + H2O
Not balanced or not checked.
Compounds:
- (3R)-3-[(Carboxylmethyl)amino]fatty acid (MNXM1562528; keggC:C22516), C5H8NO4*, charge 0, SMILES [*][C@H](CC(=O)O)NCC(=O)O
- Acyl-carrier protein (MNXM740694; keggC:C00229), H4S*, charge 0, SMILES [H]S[*]([H])([H])[H]
- a trans-2-enoyl-[acyl-carrier protein] (MNXM162559; metacycM:TRANS-D2-ENOYL-ACP), C18H28N3O9PS*3, charge -1, SMILES [*]C/C=C/C(=O)SCCNC(=O)CCNC(=O)[C@H](O)C(C)(C)COP(=O)([O-])OC[C@H](N[*])C([*])=O
- glycine (MNXM29; chebi:57305), C2H5NO2, charge 0, SMILES [NH3+]CC(=O)[O-]
- H2O (WATER; mnx:WATER), H2O, charge 0, SMILES [H]O[H]

The same reaction in each source database:
- KEGG: (3R)-3-[(Carboxylmethyl)amino]fatty acid + Acyl-carrier protein <=> trans-2,3-Dehydroacyl-[acyl-carrier protein] + Glycine + H2O

Names: (3R)-3-[(carboxylmethyl)amino]fatty acid glycine-lyase ((2E)-unsaturated fatty acyl-[acyl-carrier protein]-forming); (3R)-3-[(carboxylmethyl)amino]fatty acid synthase
EC numbers: 4.3.2.11 ((3R)-3-[(carboxylmethyl)amino]fatty acid synthase)
Source identifiers: KEGG R13038
MetaNetX MNXR199137
